Ubiquinones (cpd28301) in ModelSEED biochemistry

formula C14H17O4R, charge 0; SMILES *C/C(C)=C/C=c1\c(O)c(OC)c(OC)c(O)c1=C

Synonyms: UQ; coenzyme-Qn

MetaCyc Ubiquinones

Formed in:
- 2 Cytochromes-C-Oxidized + Ubiquinols <=> 2 H+ + 2 Cytochromes-C-Reduced + Ubiquinones (rxn16999, EC 1.10.2.2)
- O2 + 2 Ubiquinols <=> 2 H2O + 2 Ubiquinones (rxn22798, EC 1.10.3.11)
- Oxidized-Ferroproteins + Ubiquinols <=> 2 H+ + Reduced-Ferroproteins + Ubiquinones (rxn24208, EC 1.-.-.-)
- O2 [inside] + 4 H+ [inside] + 2 Ubiquinols [inside] <=> 2 H2O [inside] + 4 H+ [outside] + 2 Ubiquinones [inside] (rxn26291, EC 1.10.3.-, 7.1.1.g)
- H+ + Nitrate + Ubiquinols <=> H2O + Nitrite + Ubiquinones (rxn26381, EC 1.7.5.1, 1.7.99.4)
- H2O2 + Ubiquinols <=> 2 H2O + Ubiquinones (rxn43503)
- 3 H+ [inside] + Nitrate [inside] + Ubiquinols [inside] <=> H2O [inside] + 2 H+ [outside] + Nitrite [inside] + Ubiquinones [inside] (rxn44268)
- O2 [inside] + 5 H+ [inside] + 2 Ubiquinols [inside] <=> 2 H2O [inside] + 5 H+ [outside] + 2 Ubiquinones [inside] (rxn44766)
- 2 Cytochromes-C-Oxidized [outside] + Ubiquinols [inside] <=> 2 H+ [inside] + 2 Cytochromes-C-Reduced [outside] + Ubiquinones [inside] (rxn48410)
- 2 Cytochromes-C-Oxidized [outside] + Ubiquinols [inside] <=> 2 H+ [outside] + 2 Cytochromes-C-Reduced [outside] + Ubiquinones [inside] (rxn57588)
- O2 [inside] + 2 Ubiquinols [outside] <=> 2 H2O [inside] + 2 Ubiquinones [outside] (rxn58014)
- Ubiquinols [inside] + 2 an oxidized cytochrome cm552 [outside] <=> 2 H+ [inside] + Ubiquinones [inside] + 2 a reduced cytochrome cm552 [outside] (rxn58194)
- 2 O2 [outside] + Ubiquinols [inside] <=> 2 H+ [inside] + 2 O2- [outside] + Ubiquinones [inside] (rxn58480)
- H+ [inside] + Nitrate [outside] + Ubiquinols [inside] <=> H2O [outside] + Nitrite [outside] + Ubiquinones [inside] (rxn58556)
- O2 [inside] + 8 H+ [inside] + 2 Ubiquinols [inside] <=> 2 H2O [inside] + 8 H+ [outside] + 2 Ubiquinones [inside] (rxn58653)
- H2O2 [outside] + Ubiquinols [inside] <=> 2 H2O [outside] + Ubiquinones [inside] (rxn58783)
Consumed in:
- ETF-Reduced + Ubiquinones <=> ETF-Oxidized + Ubiquinols (rxn17250, EC 1.5.5.1)
- beta-D-Glucose + Ubiquinones <=> Gluconolactone + Ubiquinols (rxn19778, EC 1.1.5.2)
- NADH + H+ + Ubiquinones <=> NAD + Ubiquinols (rxn20240, EC 1.6.5.-, 1.6.5.3)
- Ethanol + Ubiquinones <=> Acetaldehyde + Ubiquinols (rxn21330, EC 1.1.5.5)
- D-Proline + Ubiquinones <=> H+ + 1-Pyrroline-2-carboxylate + Ubiquinols (rxn21478, EC 1.4.5.-)
- H2O + Pyruvate + Ubiquinones <=> CO2 + Acetate + Ubiquinols (rxn21874, EC 1.2.5.1)
- H2O + Caffeine + Ubiquinones <=> 1,3,7-Trimethyluric acid + Ubiquinols (rxn21903, EC 1.17.5.2)
- 2 H+ + 2 e- + Ubiquinones <=> Ubiquinols (rxn26153)
- Glycerol-3-phosphate + Ubiquinones <=> Glycerone-phosphate + Ubiquinols (rxn26180, EC 1.1.5.3)
- S-Dihydroorotate + Ubiquinones <=> Orotate + Ubiquinols (rxn26412, EC 1.3.5.2)
- Succinate + Ubiquinones <=> Fumarate + Ubiquinols (rxn27229, EC 1.3.5.1)
- NADH [inside] + H+ [inside] + Na+ [inside] + Ubiquinones [inside] <=> NAD [inside] + Na+ [outside] + Ubiquinols [inside] (rxn27363, EC 1.6.5.8, 7.2.1.1)
- NADH [inside] + 5 H+ [inside] + Ubiquinones [inside] <=> NAD [inside] + 4 H+ [outside] + Ubiquinols [inside] (rxn37688, EC 1.6.5.3, 7.1.1.2)
- L-Proline + Ubiquinones <=> H+ + 1-Pyrroline-5-carboxylate + Ubiquinols (rxn40862, EC 1.5.5.2)
- Ubiquinones + DSBBPROT-MONOMER <=> Ubiquinols + MONOMER0-4142 (rxn41568)
- D-Lactate + Ubiquinones <=> Pyruvate + Ubiquinols (rxn45887, EC 1.1.5.12)
- D-Glucose [outside] + Ubiquinones [inside] <=> Gluconolactone [outside] + Ubiquinols [inside] (rxn47695, EC 1.1.5.2)
- ETF-Reduced [inside] + Ubiquinones [outside] <=> ETF-Oxidized [inside] + Ubiquinols [outside] (rxn57681)
- Succinate [inside] + Ubiquinones [outside] <=> Fumarate [inside] + Ubiquinols [outside] (rxn58539)
- S-Dihydroorotate [inside] + Ubiquinones [outside] <=> Orotate [inside] + Ubiquinols [outside] (rxn58551)
- H2O [inside] + Pyruvate [inside] + Ubiquinones [outside] <=> CO2 [inside] + Acetate [inside] + Ubiquinols [outside] (rxn58580)
- Glycerol-3-phosphate [inside] + Ubiquinones [outside] <=> Glycerone-phosphate [inside] + Ubiquinols [outside] (rxn58605)
- L-Proline [inside] + Ubiquinones [outside] <=> H+ [inside] + 1-Pyrroline-5-carboxylate [inside] + Ubiquinols [outside] (rxn58631)
- D-Lactate [inside] + Ubiquinones [outside] <=> Pyruvate [inside] + Ubiquinols [outside] (rxn58645)
- NADH [inside] + H+ [inside] + 2 Na+ [inside] + Ubiquinones [inside] <=> NAD [inside] + 2 Na+ [outside] + Ubiquinols [inside] (rxn58772)
- NADH [inside] + H+ [inside] + Ubiquinones [outside] <=> NAD [inside] + Ubiquinols [outside] (rxn58774)
- ProtoporphyrinogenIX [inside] + 3 Ubiquinones [outside] <=> Protoporphyrin [inside] + 3 Ubiquinols [outside] (rxn58835)
- 2 H+ [inside] + 2 e- [outside] + Ubiquinones [outside] <=> Ubiquinols [outside] (rxn59155)
- 2 H+ [outside] + 2 e- [inside] + Ubiquinones [inside] <=> Ubiquinols [inside] (rxn59189)
- D-Fructose + Ubiquinones <=> 5-Dehydro-D-fructose + Ubiquinols (rxn59955)